MNXR180124: TR_met740_c_m

Reaction: D-sedoheptulose 1,7-bisphosphate (MNXM507505) [side 1] = D-sedoheptulose 1,7-bisphosphate (MNXM507505) [side 2]
Mass and charge balanced. Transport between compartments.
Compounds:
- D-sedoheptulose 1,7-bisphosphate (MNXM507505; chebi:58335), C7H12O13P2, charge -4, SMILES O=C(COP(=O)([O-])[O-])[C@@H](O)[C@H](O)[C@H](O)[C@H](O)COP(=O)([O-])[O-]

The same reaction in each source database:
- ModelSEED rxn32263 (TR_met740_c_m): Sedoheptulose 1,7-bisphosphate [inside] = Sedoheptulose 1,7-bisphosphate [outside]
- ModelSEED rxn32264 (TR_met740_c_p): Sedoheptulose 1,7-bisphosphate [inside] = Sedoheptulose 1,7-bisphosphate [outside]
